Thomas2014 - The effect of aspirin resistance on platelet metabolism (constraint-based modelling) (BioModels MODEL1401290000): Glycine, Serine, and Threonine Metabolism
Organism: an unnamed organism
5 reactions and 8 genes.

1. 5-aminolevulinate synthase, EC 2.3.1.37
   Succinyl-CoA mitochondria + H+ mitochondria + Glycine mitochondria => 5-Amino-4-oxopentanoate mitochondria + CO2 mitochondria + Coenzyme A mitochondria  (mitochondrion)
   Genes: 23464 or 211 or 212

2. Aldose reductase, EC 1.2.1.19, 1.2.1.23, 1.2.1.49
   Nicotinamide adenine dinucleotide phosphate cytosol + Methylglyoxal cytosol + H2O cytosol => Pyruvate cytosol + 2 H+ cytosol + Nicotinamide adenine dinucleotide phosphate - reduced cytosol  (cytosol)
   Genes: 231

3. betaine-homocysteine S-methyltransferase, EC 2.1.1.5
   L-Homocysteine cytosol + Glycine betaine cytosol => L-Methionine cytosol + N,N-Dimethylglycine cytosol  (cytosol)
   Genes: 635 or 23743

4. dimethylglycine dehydrogenase, mitochondrial
   N,N-Dimethylglycine mitochondria + H2O mitochondria + Flavin adenine dinucleotide oxidized mitochondria => Sarcosine mitochondria + Formaldehyde mitochondria + Flavin adenine dinucleotide reduced mitochondria  (mitochondrion)
   Genes: 29958

5. glycine hydroxymethyltransferase, reversible, EC 2.1.2.1
   L-Serine cytosol + 5,6,7,8-Tetrahydrofolate cytosol <=> H2O cytosol + Glycine cytosol + 5,10-Methylenetetrahydrofolate cytosol  (cytosol)
   Genes: 6470